Drug: Thiethylperazine maleate (JAN/USP)
KEGG drug D01130
Also called: Norzine (TN)

Properties
  Formula: C22H29N3S2. (C4H4O4)2
  Exact mass: 631.2022
  Mol weight: 631.76

Efficacy
  Anti-emetic, Antipsychotic, Dopamine D2 receptor antagonist

Targets
  DRD2

Pathways of the targets
  Neuroactive ligand-receptor interaction (hsa04080)
  Dopaminergic synapse (hsa04728)

Class
  Neuropsychiatric agent
  DG03200  Antipsychotic agent
  DG01905  Phenothiazine antipsychotics

Classification
  Anatomical Therapeutic Chemical (ATC) classification > R RESPIRATORY SYSTEM > R06 ANTIHISTAMINES FOR SYSTEMIC USE > R06A ANTIHISTAMINES FOR SYSTEMIC USE > R06AD Phenothiazine derivatives > R06AD03 Thiethylperazine
  Drug groups > Neuropsychiatric agent > DG03200  Antipsychotic agent > DG01905  Phenothiazine antipsychotics > DG01102  Thiethylperazine
  Target-based classification of drugs > G Protein-coupled receptors > Rhodopsin family > Dopamine > DRD2

Comment
  Phenothiazine derivative
  ATC code: R06AD03
  Chemical structure group: DG01102

Cross-references
  CAS: 1179-69-7
  PubChem: 7848193
  LigandBox: D01130
  NIKKAJI: J473.072K
